hypothetical protein (PA3270)

Organism: Pseudomonas aeruginosa PAO1
Location: Unknown
Specific function: N-acetyltransferase activity